MNXR174685: monosaccharide-transporting ATPase

Reaction: H(+) (MNXM1) [side 1] + ADP (MNXM40333) [side 1] + D-altropyranose (MNXM48393) [side 1] + phosphate (MNXM9) [side 1] = ATP (MNXM3) [side 1] + D-altropyranose (MNXM48393) [side 2] + H2O (WATER) [side 1]
Mass and charge balanced. Transport between compartments.
Compounds:
- H(+) (MNXM1; mnx:PROTON), H, charge 1, SMILES [H+]
- ADP (MNXM40333; chebi:456216), C10H12N5O10P2, charge -3, SMILES NC1=NC=NC2=C1N=CN2[C@@H]1O[C@H](COP(=O)([O-])OP(=O)([O-])[O-])[C@@H](O)[C@H]1O
- D-altropyranose (MNXM48393; chebi:149545), C6H12O6, charge 0, SMILES OC[C@H]1OC(O)[C@@H](O)[C@H](O)[C@@H]1O
- phosphate (MNXM9; chebi:43474), HO4P, charge -2, SMILES [H]OP(=O)([O-])[O-]
- ATP (MNXM3; chebi:30616), C10H12N5O13P3, charge -4, SMILES NC1=NC=NC2=C1N=CN2[C@@H]1O[C@H](COP(=O)([O-])OP(=O)([O-])OP(=O)([O-])[O-])[C@@H](O)[C@H]1O
- H2O (WATER; mnx:WATER), H2O, charge 0, SMILES [H]O[H]
EC numbers: 3.6.3.17 (Transferred entry: 7.5.2.8)

The same reaction in each source database:
- ModelSEED rxn18362 (monosaccharide-transporting ATPase; 3.6.3.17-RXN.ce.metaexp.ALTROSE_ALTROSE; ATP phosphohydrolase (monosaccharide-importing)): H2O [inside] + ATP [inside] + D-Altrose [outside] = ADP [inside] + Phosphate [inside] + H+ [inside] + D-Altrose [inside]
